Organism: Homo sapiens
Source: CollecTRI2
Regulator class: DNA-binding transcription factor
Content: signed links from curated resources and from text mining of abstracts (ExTRI2); counts in brackets are statements of an increase or a decrease

Activated targets (6):
- EDN1 (endothelin 1): ExTRI2; PMID 36046789
- COL1A1 (collagen type I alpha 1 chain): ExTRI2; PMID 22589746, 37259596
- MAPK8 (mitogen-activated protein kinase 8): ExTRI2 (4 up, 0 down); PMID 27485778
- ANKRD46 (ankyrin repeat domain 46): ExTRI2; PMID 37485755
- CASP3 (caspase 3): ExTRI2; PMID 28476379
- PARP1 (poly(ADP-ribose) polymerase 1): ExTRI2; PMID 28476379

Repressed targets (10):
- MDM2 (MDM2 proto-oncogene): ExTRI2; PMID 22087297
- YWHAZ (tyrosine 3-monooxygenase/tryptophan 5-monooxygenase activation protein zeta): ExTRI2; PMID 34757658
- CDKN2A (cyclin dependent kinase inhibitor 2A): ExTRI2; PMID 31119897
- MIR182 (microRNA 182): ExTRI2; PMID 27295517
- TWIST1 (twist family bHLH transcription factor 1): ExTRI2; PMID 22087297
- MYC (MYC proto-oncogene, bHLH transcription factor): ExTRI2; PMID 31119897
- SOCS1 (suppressor of cytokine signaling 1): ExTRI2 (1 up, 1 down); PMID 36127737
- MGLL (monoglyceride lipase): ExTRI2; PMID 23873026, 33235205
- CDKN1A (cyclin dependent kinase inhibitor 1A): ExTRI2; PMID 31119897
- CDK4 (cyclin dependent kinase 4): ExTRI2; PMID 22087297

Targets with no sign in the literature, given a positive sign by the database's default rules (5):
- FN1 (fibronectin 1): ExTRI2; PMID 26560304
- AKT1 (AKT serine/threonine kinase 1): ExTRI2; PMID 34757658
- TJP1 (tight junction protein 1): ExTRI2; PMID 31119897
- VIM (vimentin): ExTRI2; PMID 31119897
- TNC (tenascin C): ExTRI2; PMID 26560304

Regulator: PRDM5 (PR/SET domain 5)
